Families of one transporter superfamily:

2.A.66 (12 families)
2.A.66 - The Multidrug/Oligosaccharidyl-lipid/Polysaccharide (MOP) Flippase Superfamily

Name of this entry: Multidrug/Oligosaccharidyl-lipid/Polysaccharide Flippase (MOP) Superfamily (Transporter Classification Database).